EC 3.4.21.B57: pernisine (BRENDA) (part 1 of 2)
Reaction: the enzyme can digest the pathological prion protein isoform (PrPSc) from different species, e.g. human, bovine, deer and mouse
Class: Hydrolases > Acting on peptide bonds (peptidases) > Serine endopeptidases
Synonyms: pernisine, subtilase, Tk-SP, Tk-subtilisin, TKS

Protein:
- Aeropyrum pernix, Aeropyrum pernix DSM 11879 [Catara 2003, Snajder 2012]
- APE_0263.1 (Q9YFI3); Aeropyrum pernix [Snajder 2015]
- TK1675 (P58502); Thermococcus kodakarensis [Okada 2012, Uehara 2013b, Uehara 2012b]
- TK1675 (P58502) (sequence including singnal peptide (amino acid 1-24) and propeptide (amino acid 25-106)); Thermococcus kodakarensis [Tanaka 2006, Pulido 2007, Takeuchi 2009, Kannan 2001, Pulido 2006, Koga 2013, Uehara 2012a, Hirata 2013, Sinsereekul 2011, Uehara 2013a, Tanaka 2008, Foophow 2010, Yuzaki 2013]

Natural substrates and products:
- enzymatic degradation of protein aggregates by pernisine, such as for infective prions (PrPSc) from different origins (i.e., mouse, bovine, deer, human); Aeropyrum pernix [Snajder 2015]
- the propeptide is effectively degraded by the mature enzyme only at high temperatures, because it is too stable to be degraded at moderate temperatures; Thermococcus kodakarensis [Uehara 2012b]
- pro-Tk-subtilisin + H2O -> Tk-subtilisin + propeptide (autoactivation); Thermococcus kodakarensis [Uehara 2012b]
- proform pernisine + H2O -> mature pernisine + signal sequence-N-terminal pro-region (the enzyme performs autoproteolytical cleavage of its N-terminal pro-region for activation); Aeropyrum pernix [Snajder 2015]

Substrates and products:
- broad substrate specificity, with a slight preference for aromatic or large nonpolar P1 substrate residues; Thermococcus kodakarensis [Kannan 2001]
- pernisine has no activity on N-alpha-benzoyl-D-Arg-4-nitroanilide, N-alpha-benzoyl-D-Tyr-4-nitroanilide, and N-succinyl-Ala-Ala-Ala-4-nitroanilide used to detect trypsin, chymotrypsin, and elastase activity, respectively. Aminopeptidase activity is not detected; Aeropyrum pernix, Aeropyrum pernix DSM 11879 [Catara 2003]
- abnormal prion protein PrP(Sc) + H2O -> ?; Thermococcus kodakarensis [Hirata 2013]
- abnormal prion protein PrP(Sc) + H2O -> ? (prion protein PrP(Sc) is a pathological prion protein PrP isoform. The enzyme can disrupt PrPSc to a level undetectable by Western-blot analysis); Thermococcus kodakarensis [Hirata 2013]
- abnormal prion protein PrP(Sc) + H2O -> ? (the abnormal prion protein (scrapie-associated prion protein, PrP(Sc)) is considered to be included in the group of infectious agents of transmissible spongiform encephalopathies. Although PrP(Sc) is known to be resistant toward proteolytic enzymes, Tk-subtilisin is able to degrade PrP(Sc) under extreme conditions); Thermococcus kodakarensis [Koga 2013]
- abnormal prion protein PrP(Sc) + H2O -> ? (the prion protein PrP(Sc) is a pathological prion protein PrP isoform. The proteolytic activity of pernisine does not depend on the species of origin of the PrP used (bovine, mouse, human)); Aeropyrum pernix, Aeropyrum pernix DSM 11879 [Snajder 2012]
- azocasein + H2O -> ?; Thermococcus kodakarensis, Aeropyrum pernix, Aeropyrum pernix DSM 11879 [Pulido 2006, Uehara 2012a, Hirata 2013, Sinsereekul 2011, Snajder 2012, Snajder 2015]
- Bovine serum albumin + H2O -> ? (among the proteins tested, casein shows the highest degree of susceptibility with 100% of hydrolysis, while in the case of hemoglobin, ovalbumin, and bovine serum albumin it was about 50%); Aeropyrum pernix, Aeropyrum pernix DSM 11879 [Catara 2003]
- casein + H2O -> ?; Aeropyrum pernix [Snajder 2015]
- casein + H2O -> ? (among the proteins tested, casein shows the highest degree of susceptibility with 100% of hydrolysis, while in the case of hemoglobin, ovalbumin, and bovine serum albumin it was about 50%); Aeropyrum pernix, Aeropyrum pernix DSM 11879 [Catara 2003]
- Hemoglobin + H2O -> ? (among the proteins tested, casein shows the highest degree of susceptibility with 100% of hydrolysis, while in the case of hemoglobin, ovalbumin, and bovine serum albumin it was about 50%); Aeropyrum pernix, Aeropyrum pernix DSM 11879 [Catara 2003]
- N-succinyl-AAPF-4-nitroanilide + H2O -> N-succinyl-AAPF + 4-nitroaniline; Thermococcus kodakarensis [Koga 2013]
- N-succinyl-Ala-Ala-Pro-Leu-4-nitroanilide + H2O -> N-succinyl-Ala-Ala-Pro-Leu + 4-nitroaniline (24.3% compared to the activity with N-succinyl-Ala-Ala-Pro-Phe-p-nitroanilide); Thermococcus kodakarensis [Kannan 2001]
- N-succinyl-Ala-Ala-Pro-Phe-4-nitroanilide + H2O -> N-succinyl-Ala-Ala-Pro-Phe + 4-nitroaniline; Thermococcus kodakarensis [Kannan 2001, Pulido 2006, Yuzaki 2013]
- ovalbumin + H2O -> ? (among the proteins tested, casein shows the highest degree of susceptibility with 100% of hydrolysis, while in the case of hemoglobin, ovalbumin, and bovine serum albumin it was about 50%); Aeropyrum pernix, Aeropyrum pernix DSM 11879 [Catara 2003]
- succinyl-Ala-Ala-Pro-Leu-4-nitroanilide + H2O -> succinyl-Ala-Ala-Pro-Leu + 4-nitroaniline; Aeropyrum pernix [Catara 2003]
- succinyl-Ala-Ala-Pro-Phe-4-nitroanilide + H2O -> succinyl-Ala-Ala-Pro-Phe + 4-nitroaniline; Aeropyrum pernix [Catara 2003]
- Tk-RNase H2 + H2O -> ? (ribonuclease H2 from Thermococcus kodakarensis, pulse proteolysis using the superstable subtilisin-like serine protease Tk-subtilisin in highly concentrated guanidine hydrochloride to unfold the highly stable substrate protein. The native state of Tk-RNase H2 is completely resistant to Tk-subtilisin, whereas the unfolded state (induced by 4 M GdnHCl) is degraded by Tk-subtilisin, identification of the cleavage sites. Structure analysis of unfolded substrate states); Thermococcus kodakarensis [Okada 2012]

Metals and ions:
- NaCl and CaCl2 together do not show any cumulative effects, as they appear to separately affect the activity; Aeropyrum pernix [Snajder 2012]
- Ca2+ (1 mM, enhances activity. An increase in CaCl2 concentration did not affect further the enzyme activity); Aeropyrum pernix [Catara 2003]
- Ca2+ (bound at the high-affinity Ca1 site and low-affinity Ca2 site); Thermococcus kodakarensis [Uehara 2013b]
- Ca2+ (required for enzyme stability at higher temperatures, bound Ca2+ increases the thermostability of the subtilases or protects them from autolysis); Aeropyrum pernix [Snajder 2015]
- Ca2+ (the enzyme contains seven Ca2+ ions. Four of them (Ca2-Ca5) are responsible for folding of Tk-subtilisin. Ca6 and Ca7 ions are not important for activity. The Ca1 ion is required for the maximal activity of Tk-subtilisin. Ca1, Ca6, and Ca7 ions, especially the Ca1 ion, contribute to the hyperthermostabilization of Tk-subtilisin); Thermococcus kodakarensis [Uehara 2012a]
- Ca2+ (the enzyme requires Ca2+ for folding and assumes a molten globule-like structure in the absence of Ca2+ even in the presence of Tk-propeptide. Tk-subtilisin contains seven Ca2+-binding sites. Four of them are located within a long loop, which mostly consists of a unique insertion sequence of this protein); Thermococcus kodakarensis [Takeuchi 2009]
- Ca2+ (two Ca2+ ions bind to the beta-jelly roll domain); Thermococcus kodakarensis [Foophow 2010]
- CaCl2 (highest activity in the presence of 5 mM CaCl2. The enzyme exhibits 70% and 80% of the maximal activity in the presence of 1 and 100 mM CaCl2, respectively); Thermococcus kodakarensis [Kannan 2001]
- CaCl2 (maximum enhancement of the purified pernisine activity is observed at around 1 mM CaCl2. Further increasing the CaCl2 above 1 mM leads to a gradual decline in this enhanced activity. In the presence of 1 mM CaCl2, the proteolytic activity of pernisine is enhanced, to reach around 75% greater activity, with the maximum activity at 105.0°C); Aeropyrum pernix [Snajder 2012]
- NaCl (the maximal activity of the purified pernisine seen for 20 mM NaCl in the absence of 1 mM CaCl2 increases to more than 2fold after the addition of CaCl2, with even larger relative enhancement by CaCl2 at higher NaCl concentrations); Aeropyrum pernix [Snajder 2012]

Activators (+):
- destabilization of the hydrophobic core of Tk-propeptide by a nonpolar-to-polar amino acid substitution is an effective way to increase the activation rate of Pro-Tk-subtilisin; Thermococcus kodakarensis [Yuzaki 2013]
- the activities in the presence of 1% SANISOL C and AMPHITOL 20 N are higher than those at the concentration of 0.1%. This may relate to the critical micelle concentration of the surfactants. Improvement of the enzyme activity in the presence of nonionic surfactants might be due to the stimulation of conformational changes in Tk-SP or the substrate, leading to activity gain; Thermococcus kodakarensis [Hirata 2013]
- guanidinium hydrochloride (90% activation at 4 M); Aeropyrum pernix [Snajder 2015]
- Urea (slight activation at 1-4 M); Aeropyrum pernix [Snajder 2015]

Inhibitors (-):
- TPCK and TLCK, respectively chymotrypsin and trypsin-like inhibitors do not affect the activity. 1,10-phenanthroline has no effect; Aeropyrum pernix [Catara 2003]
- the activity is retained or even enhanced in the presence of nonionic, cationic (except in the presence of SANIZOL C), and amphoteric surfactants at both 0.1 and 1% (w/v); Thermococcus kodakarensis [Koga 2013]
- 2-mercaptoethanol (49% and 62% inhibition at 1 mm and 5 mM); Aeropyrum pernix [Snajder 2015]
- 2-mercaptoethanol (5 mM, 61% loss of activity in absence of CaCl2); Aeropyrum pernix [Snajder 2012]
- 4-hydroxymercuribenzoate (10 mM, 80% inhibition); Aeropyrum pernix [Catara 2003]
- AMPHITOL 20Y-B (presence of 1% (w/v) AMPHITOL 20Y-B causes strong inhibitions, resulting in an enzyme retaining only 50% of its activity); Thermococcus kodakarensis [Hirata 2013]
- Aprotinin; Aeropyrum pernix [Catara 2003]
- DFP; Thermococcus kodakarensis [Koga 2013]
- dithiothreitol (5 mM, 64% loss of activity in absence of CaCl2); Aeropyrum pernix [Snajder 2012]
- DTT (42% and 52% inhibition at 1 mm and 5 mM); Aeropyrum pernix [Snajder 2015]
- EDTA; Aeropyrum pernix [Snajder 2015]
- EDTA (1 mM, 90% inhibition); Aeropyrum pernix [Catara 2003]
- EDTA (5 mM, complete loss of activity); Aeropyrum pernix [Snajder 2012]
- EDTA (about 20% loss of activity in the presence of 0.01% (w/v) at 80°C, about 60% loss of activity in the presence of 1% (w/v) at 80°C; activity decreases with the increasing concentration of EDTA from 0.01 to 1% (w/v)); Thermococcus kodakarensis [Hirata 2013]
- EGTA; Aeropyrum pernix [Snajder 2015]
- EGTA (1 mM, 94% inhibition); Aeropyrum pernix [Catara 2003]
- EGTA (5 mM, complete loss of activity); Aeropyrum pernix [Snajder 2012]
- Guanidine HCl (5 mM, 65% loss of activity in absence of CaCl2, activation in presence of 1 mM CaCl2); Aeropyrum pernix [Snajder 2012]
- iodoacetamide (slight inhibition); Aeropyrum pernix [Snajder 2015]
- PMSF; Aeropyrum pernix [Snajder 2015]
- PMSF (1 mM, 90% inhibition); Aeropyrum pernix [Catara 2003]
- PMSF (5 mM, complete loss of activity); Aeropyrum pernix [Snajder 2012]
- SDS (3%, 80% loss of activity in absence of CaCl2); Aeropyrum pernix [Snajder 2012]
- SDS (9% and 90% inhibition at 0.1% and 3%); Aeropyrum pernix [Snajder 2015]
- Soybean trypsin inhibitor (1 mg/ml, complete inhibition); Aeropyrum pernix [Catara 2003]
- Thermococcus kodakaraensis subtilisin propeptide (potent noncompetitive inhibitor of the mature domain); Thermococcus kodakarensis [Pulido 2006]
- Urea (5 mM, 50% loss of activity in absence of CaCl2); Aeropyrum pernix [Snajder 2012]

Ki:
- 0.000025 mM for Thermococcus kodakaraensis subtilisin propeptide (20°C, pH 9.5); Thermococcus kodakarensis [Pulido 2006]

KM:
- 4 mM for N-succinyl-Ala-Ala-Pro-Phe-4-nitroanilide (20°C, pH 9.5); Thermococcus kodakarensis [Pulido 2006]
- 8 mM for N-succinyl-Ala-Ala-Pro-Phe-4-nitroanilide (80°C, pH 9.5, the Km value of 8.0 mM represents the apparent value, because the solubility of the substrate at pH 9.5 is too low to increase its concentration beyond 5 mM); Thermococcus kodakarensis [Pulido 2006]

kcat:
- 26 s-1 for N-succinyl-Ala-Ala-Pro-Phe-4-nitroanilide (20°C, pH 9.5); Thermococcus kodakarensis [Pulido 2006]
- 290 s-1 for N-succinyl-Ala-Ala-Pro-Phe-4-nitroanilide (80°C, pH 9.5); Thermococcus kodakarensis [Pulido 2006]

Specific activity:
- 13 µmol/min/mg (20°C, pH 9.5); Thermococcus kodakarensis [Pulido 2006]
- 140 µmol/min/mg (80°C, pH 9.5); Thermococcus kodakarensis [Pulido 2006]

Function:
- pernisine is a subtilisin-like serine protease (i.e., a subtilase) with the catalytic triad of Asp149, His184 and Ser355. Catalytic nucleophile Ser355 has an important role in pernisine activity, but not in its activation process; Aeropyrum pernix [Snajder 2015]
- prepro-Tk-subtilisin (Prepro-TKS), which consists of the signal sequence [Met (-24)-Ala(-1)], propeptide (Tkpro, Gly1-Leu69), and mature domain (Tk-subtilisin, Gly70-Gly398). the pro-enzyme form contains the insertion sequence, IS1, at the N-terminus of the mature domain which is required not only for hyperstabilization of Pro-TKS but also for its rapid maturation; Thermococcus kodakarensis [Uehara 2012b]
- physiological function (enzymatic degradation of protein aggregates by pernisine, such as for infective prions (PrPSc) from different origins (i.e., mouse, bovine, deer, human)); Aeropyrum pernix [Snajder 2015]

Expression:
- to clarify the role of Ca2+ ions (Ca1, Ca6, and Ca7) Pro-TKS derivatives are constructed that lack the Ca1 ion (Pro-TKS/DELTACa1), Ca6 ion (Pro-TKS/DELTACa6), and Ca7 ion (Pro-TKS/DELTACa7), and their active site mutants (Pro-S324A/DELTACa1, Pro-S324A/DELTACa6, and Pro-S324A/DELTACa7, respectively). Pro-TKS/DELTACa6 and Pro-TKS/DELTACa7 fully mature into their active forms upon incubation at 80°C for 30 min as do Pro-TKS. The mature enzymes are as active as Tk-subtilisin at 80 °C, indicating that the Ca6 and Ca7 ions are not important for activity. Pro-TKS/DELTACa1 matures poorly at 80°C because of the instability of its mature domain. The enzymatic activity of Tk-subtilisin/DELTACa1 is determined to be 50% of that of Tk-subtilisin using the refolded protein. This result suggests that the Ca1 ion is required for the maximal activity of Tk-subtilisin. The refolding rates of all Pro-S324A derivatives are comparable to that of Pro-S324A (active site mutant of Pro-TKS), indicating that these Ca2+ ions are not needed for folding of Tk-subtilisin. The stabilities of Pro-S324A/DELTACa1 and Pro-S324A/DELTACa6 are decreased by 26.6 and 11.7°C, respectively, in Tm compared to that of Pro-S324A. The half-lives of Tk-subtilisin/DELTACa6 and Tk-subtilisin/DELTACa7 at 95°C are 8fold and 4fold lower than that of Tk-subtilisin, respectively. These results suggest that the Ca1, Ca6, and Ca7 ions, especially the Ca1 ion, contribute to the hyperthermostabilization of Tk-subtilisin. The counting of amino acids refers to the enzyme protein without the signal peptide (amino acid 1-24) and the propeptide (amino acid 25-106); Thermococcus kodakarensis [Uehara 2012a]

Localisation:
- extracellular; Aeropyrum pernix [Catara 2003, Snajder 2012, Snajder 2015]
- extracellular (the enzyme is secreted into the external medium, probably as inactive pro-enzyme, with the assistance of the signal sequence); Thermococcus kodakarensis [Uehara 2012b]

Post-translational modification:
- proteolytic modification (Tk-subtilisin (the mature domain of Pro-Tk-subtilisin in active form (Gly70-Gly398)) is matured from Pro-Tk-subtilisin (pro form (Gly1-Gly398)) upon autoprocessing and degradation of propeptide. Extremely slow maturation at mild temperatures. Maturation rate is greatly increased by a single Gly56/Ser mutation in the propeptide region); Thermococcus kodakarensis [Pulido 2007]
- proteolytic modification (autocatalytic processing, pro-Tk-subtilisin from Thermococcus kodakarensis is fully folded, because it does not require the structural rearrangement upon autoprocessing for the formation of the Ca2+-binding Ca1 site due to the presence of the insertion sequence IS1 between the propeptide and subtilisin domains); Thermococcus kodakarensis [Uehara 2013b]
- proteolytic modification (prepro-Tk-subtilisin (Prepro-TKS), which consists of the signal sequence [Met (-24)-Ala(-1)], propeptide (Gly1-Leu69), and mature domain (Tk-subtilisin, Gly70-Gly398). Tk-subtilisin matures from Pro-Tk-subtilisin upon autoprocessing and degradation of propeptide. The pro-enzyme form contains the insertion sequence, IS1, at the N-terminus of the mature domain which is required not only for hyperstabilization of Pro-Tk-subtilisin but also for its rapid maturation, Most part of IS1 (Gly70-Gly78) is autocatalytically removed when Pro-TKS matures to Tk-subtilisin, structure and mechanism, overview); Thermococcus kodakarensis [Uehara 2012b]
- proteolytic modification (pro-subtilisin is inactive in the absence of Ca2+ but is activated upon autoprocessing and degradation of propeptide in the presence of Ca2+ at 80°C. This maturation process is completed within 30 min at 80°C but is bound at an intermediate stage, in which the propeptide is autoprocessed from the mature domain (mat-subtilisin) but forms an inactive complex with mat-subtilisin*, at lower temperatures. At 80°C, approximately 30% of the pro-subtilisin is autoprocessed into propeptide and mat-subtilisin, and the other 70% is completely degraded to small fragments. mat-Subtilisin is inactive in the absence of Ca2+ but is activated upon incubation with Ca2+ at 80°C); Thermococcus kodakarensis [Pulido 2006]
- proteolytic modification (produced from its inactive precursor, Pro-Tk-subtilisin (Gly1-Gly398), by autoprocessing and degradation of the propeptide (Tk-propeptide, Gly1-Leu69). This activation process is extremely slow at moderate temperatures owing to the high stability of Tk-propeptide. The refolding rate of Pro-F17H/S324A and autoprocessing rate of Pro-F17H/S324C are nearly identical to those of their parent proteins (Pro-S324A and Pro-S324C). The activation rate of Pro-F17H greatly increases when compared with that of Pro-Tk-subtilisin, such that Pro-F17H is efficiently activated even at 40°C); Thermococcus kodakarensis [Yuzaki 2013]
- proteolytic modification (the N-propeptide is autoprocessed first in the maturation process of Pro-Tk-S359C (an enzyme derivative with the mutation of the active-site serine residue to Cys), although the C-propeptide is subsequently autoprocessed and degraded only in the absence of Ca2+. The C-propeptide is not autoprocessed in the presence of Ca2+, suggesting that Pro-Tk-SP derivative lacking N-propeptide (Val114-Gly640) (ProC-Tk-SP) is not an intermediate form but is the mature form of the enzyme. It is shown that the C-propeptide contributes to the stabilization of ProC-Tk-S359C); Thermococcus kodakarensis [Sinsereekul 2011]
- proteolytic modification (the enzyme is autoprocessed from its precursor with N- and C-propeptides); Thermococcus kodakarensis [Foophow 2010]
- proteolytic modification (the enzyme matures from the inactive precursor, Pro-Tk-subtilisin (Pro-TKS), upon autoprocessing and degradation of the propeptide (Tkpro)); Thermococcus kodakarensis [Uehara 2012a]
- proteolytic modification (the enzyme needs to be heat-activated for 1 h at 90°C in activation buffer containing 10 mM HEPES, 1 mM CaCl2, pH 8.0, through autoproteolytical cleavage of its N-terminal pro-region from the 55 kDa inactive proform to the 36 kDa active form. The cleavage site of the proregion appears to be between Gln92 and Ala93); Aeropyrum pernix [Snajder 2015]
- proteolytic modification (the purified pernisine has a proregion that is autocleaved during maturation); Aeropyrum pernix [Snajder 2012]
- proteolytic modification Tk-subtilisin is matured from Pro-Tk-subtilisin upon autoprocessing and degradation of Tk-propeptide. Tk-subtilisin does not require Tk-propeptide for folding but requires it for acceleration of folding; Thermococcus kodakarensis [Tanaka 2008]
- proteolytic modification Tk-subtilisin, a subtilisin homologue (Gly70-Gly398) from Thermococcus kodakarensis, is matured from its precursor, Pro-Tk-subtilisin (Tk-subtilisin in a pro form (Gly1-Gly398)), by autoprocessing and degradation of propeptide (Tk-propeptide, a propeptide of Tk-subtilisin (Gly1-Leu69)). The scissile peptide bond between Leu69 and Gly70 of Pro-Tk-subtilisin is first self-cleaved to produce an inactive Tk-propeptide:Tk-subtilisin complex, in which the C-terminal region of Tk-propeptide binds to the active-site cleft of Tk-subtilisin. Tk-propeptide is then dissociated from Tk-subtilisin and degraded by Tk-subtilisin to release active Tk-subtilisin Thermococcus kodakarensis; Thermococcus kodakarensis [Uehara 2013a]

Variants:
- Pro-Tk-subtilisin variants with complete amino acid substitutions at Gly56 are constructed. Pro-G56W, Pro-G56E and Pro-G56S are overproduced, purified, and characterized. Their maturation rates increase in the order wild-type enzyme; Thermococcus kodakarensis [Pulido 2007]
- construction of a series of active-site mutants of with (Tk-S359A/C) and without (Tk-S359A/CDeltaJ) beta-jelly roll domain. Both Tk-S359C and Tk-S359CDeltaJ exhibit protease activities, indicating that the beta-jelly roll domain is not required for folding or activity. The Tm value of Tk-S359ADeltaJ determined by far-UV CD spectroscopy in the presence of 10-mM CaCl2 is lower than that of Tk-S359A by 29.4°C. The Tm value of Tk-S359A is decreased by 29.5 °C by the treatment with 10 mM ethylenediaminetetraacetic acid, indicating that the beta-jelly roll domain contributes to the stabilization of Tk-S359A only in a Ca2+-bound form; Thermococcus kodakarensis [Foophow 2010]
- construction of enzyme derivatives with the mutation of the active-site serine residue to Cys (Pro-Tk-S359C), Pro-Tk-S359C derivative lacking the N-propeptide (ProC-Tk-S359C) and both propeptides (Tk-S359C), and a His-tagged form of the isolated C-propeptide (ProC*). Comparison of the susceptibility of ProC* to proteolytic degradation in the presence and absence of Ca2+ suggests that the C-propeptide becomes highly resistant to proteolytic degradation in the presence of Ca2+; Thermococcus kodakarensis [Sinsereekul 2011]
- generation of IS1-deletion mutants of S324A and S324C enzyme variants; Thermococcus kodakarensis [Uehara 2012b]
- the Pro-Tk-subtilisin derivative with the F17His mutation (Pro-F17H), Tk-propeptide derivative with the same mutation (F17H-propeptide), and two active-site mutants of Pro-F17H (Pro-F17H/S324A and Pro-F17H/S324C) are constructed; Thermococcus kodakarensis [Yuzaki 2013]
- to analyze the role of the Ca2+-binding loop, three mutant proteins, Deltaloop-Tk-subtilisin (Ca2+-binding loop is removed), DeltaCa2-Pro-S324A (Ca2+-binding site Ca2 is removed), and DeltaCa3-Pro-S324A (Ca2+-binding site Ca3 is removed), are constructed. The structures of DeltaCa2-Pro-S324A (Ca2+-binding site Ca 2 is removed) and DeltaCa3-Pro-S324A (Ca2+-binding site Ca3 is removed) are identical to that of Pro-S324A, except that they lack the Ca2 and Ca3 sites, respectively, and the structure of the Ca2+-binding loop is destabilized. These proteins are slightly more stable than Pro-S324A; Thermococcus kodakarensis [Takeuchi 2009]
- Pro-Tk-S359C (construction of an enzyme derivative with the mutation of the active-site serine residue to Cys (Pro-Tk-S359C). Pro-Tk-S359C is purified mostly in an autoprocessed form in which the N-propeptide is autoprocessed but the isolated N-propeptide (ProN) forms a stable complex with ProC-Tk-S359C, indicating that the N-propeptide is autoprocessed first); Thermococcus kodakarensis [Sinsereekul 2011]
- ProC-Tk-S359C (construction of an enzyme derivative lacking the N-propeptide (ProC-Tk-S359C). The C-propeptide is autoprocessed and degraded when ProC-Tk-S359C is incubated at 80 °C in the absence of Ca2+. However, it is not autoprocessed in the presence of Ca2+. The enzymatic activity of ProC-Tk-S359C is higher than (but comparable to) that of Tk-S359C, an enzyme derivatives lacking both propeptides, suggesting that the C-propeptide is not important for activity. The Tm value of ProC-Tk-S359C is higher than that of Tk-S359C by 25.9°C in the absence of Ca2+ and 7.5 °C in the presence of Ca2+, indicating that the C-propeptide contributes to the stabilization of ProC-Tk-S359C); Thermococcus kodakarensis [Sinsereekul 2011]
- S255A (active-site mutant enzyme); Thermococcus kodakarensis [Tanaka 2006]
- S324A (site-directed mutagenesis, structure comparison of the mutant pro-enzyme with the wild-type pro-enzyme); Thermococcus kodakarensis [Uehara 2012b]
- S324A the crystal structure of the active site mutant of Tk-subtilisin (S324A-subtilisin), which is refolded in the presence of Ca2+ and absence of Tk-propeptide, is determined at 2.16 A resolution. This structure is the same as that of Tk-subtilisin matured from Pro-Tk-subtilisin. The counting of amino acids refers to the enzyme protein without the signal peptide (amino acid 1-24) and the propeptide (amino acid 25-106); Thermococcus kodakarensis [Tanaka 2008]
- S324C (site-directed mutagenesis, structure comparison of the mutant pro-enzyme with the wild-type pro-enzyme); Thermococcus kodakarensis [Uehara 2012b]
- S355A (site-directed mutagenesis, catalytically inactive active site mutant); Aeropyrum pernix [Snajder 2015]
- S359C (S359C is more stable than S359A. Tm value of is 58.0°C in the presence of 2.5 M GdnHCl and the absence of Ca2+ and 80.1°C in the presence of 6 m GdnHCl and 10 mm CaCl2); Thermococcus kodakarensis [Sinsereekul 2011]
- the Leu69Pro mutation in the propeptide accelerates the maturation of Pro-Tk-subtilisin by reducing the binding ability of Tk-propeptide to Tk-subtilisin; Thermococcus kodakarensis [Uehara 2013a]
- Tk-S359C (construction of an enzyme derivative lacking both propeptides (Tk-S359C). The enzymatic activity of ProC-Tk-S359C, an enzyme derivatives lacking the N-propeptide is higher than (but comparable to) that of Tk-S359C, suggesting that the C-propeptide is not important for activity. The Tm value of ProC-Tk-S359C is higher than that of Tk-S359C by 25.9°C in the absence of Ca2+ and 7.5 °C in the presence of Ca2+, indicating that the C-propeptide contributes to the stabilization of ProC-Tk-S359C); Thermococcus kodakarensis [Sinsereekul 2011]

References:
[Tanaka 2006] Tanaka, S.; Saito, K.; Chon, H.; Matsumura, H.; Koga, Y.; Takano, K.; Kanaya, S. Crystallization and preliminary X-ray diffraction study of an active-site mutant of pro-Tk-subtilisin from a hyperthermophilic archaeon (2006), Acta Crystallogr. Sect. F, 62, 902-905.
[Pulido 2007] Pulido, M.A.; Tanaka, S.; Sringiew, C.; You, D.J.; Matsumura, H.; Koga, Y.; Takano, K.; Kanaya, S. Requirement of left-handed glycine residue for high stability of the Tk-subtilisin propeptide as revealed by mutational and crystallographic analyses (2007), J. Mol. Biol., 374, 1359-1373.
[Takeuchi 2009] Takeuchi, Y.; Tanaka, S.; Matsumura, H.; Koga, Y.; Takano, K.; Kanaya, S. Requirement of a unique Ca(2+)-binding loop for folding of Tk-subtilisin from a hyperthermophilic archaeon (2009), Biochemistry, 48, 10637-10643.
[Kannan 2001] Kannan, Y.; Koga, Y.; Inoue, Y.; Haruki, M.; Takagi, M.; Imanaka, T.; Morikawa, M.; Kanaya, S. Active subtilisin-like protease from a hyperthermophilic archaeon in a form with a putative prosequence (2001), Appl. Environ. Microbiol., 67, 2445-2452.
[Pulido 2006] Pulido, M.; Saito, K.; Tanaka, S.; Koga, Y.; Morikawa, M.; Takano, K.; Kanaya, S. Ca2+-dependent maturation of subtilisin from a hyperthermophilic archaeon, Thermococcus kodakaraensis: the propeptide is a potent inhibitor of the mature domain but is not required for its folding (2006), Appl. Environ. Microbiol., 72, 4154-4162.
[Koga 2013] Koga, Y.; Tanaka, S.; Sakudo, A.; Tobiume, M.; Aranishi, M.; Hirata, A.; Takano, K.; Ikuta, K.; Kanaya, S. Proteolysis of abnormal prion protein with a thermostable protease from Thermococcus kodakarensis KOD1 (2013), Appl. Microbiol. Biotechnol., 98, 2113-2120.
[Uehara 2012a] Uehara, R.; Takeuchi, Y.; Tanaka, S.; Takano, K.; Koga, Y.; Kanaya, S. Requirement of Ca(2+) ions for the hyperthermostability of Tk-subtilisin from Thermococcus kodakarensis (2012), Biochemistry, 51, 5369-5378.
[Hirata 2013] Hirata, A.; Hori, Y.; Koga, Y.; Okada, J.; Sakudo, A.; Ikuta, K.; Kanaya, S.; Takano, K. Enzymatic activity of a subtilisin homolog, Tk-SP, from Thermococcus kodakarensis in detergents and its ability to degrade the abnormal prion protein (2013), BMC Biotechnol., 13, 19.
[Catara 2003] Catara, G.; Ruggiero, G.; La Cara, F.; Digilio, F.A.; Capasso, A.; Rossi, M. A novel extracellular subtilisin-like protease from the hyperthermophile Aeropyrum pernix K1: biochemical properties, cloning, and expression (2003), Extremophiles, 7, 391-399.
[Sinsereekul 2011] Sinsereekul, N.; Foophow, T.; Yamanouchi, M.; Koga, Y.; Takano, K.; Kanaya, S. An alternative mature form of subtilisin homologue, Tk-SP, from Thermococcus kodakaraensis identified in the presence of Ca2+ (2011), FEBS J., 278, 1901-1911.
[Uehara 2013a] Uehara, R.; Ueda, Y.; You, D.J.; Koga, Y.; Kanaya, S. Accelerated maturation of Tk-subtilisin by a Leu->Pro mutation at the C-terminus of the propeptide, which reduces the binding of the propeptide to Tk-subtilisin (2013), FEBS J., 280, 994-1006.
[Tanaka 2008] Tanaka, S.; Takeuchi, Y.; Matsumura, H.; Koga, Y.; Takano, K.; Kanaya, S. Crystal structure of Tk-subtilisin folded without propeptide: requirement of propeptide for acceleration of folding (2008), FEBS Lett., 582, 3875-3878.
[Foophow 2010] Foophow, T.; Tanaka, S.; Angkawidjaja, C.; Koga, Y.; Takano, K.; Kanaya, S. Crystal structure of a subtilisin homologue, Tk-SP, from Thermococcus kodakaraensis: requirement of a C-terminal beta-jelly roll domain for hyperstability (2010), J. Mol. Biol., 400, 865-877.
[Snajder 2012] Snajder, M.; Vilfan, T.; Cernilec, M.; Rupreht, R.; Popovic, M.; Juntes, P.; Serbec, V.C., Ulrih, N.P. Enzymatic degradation of PrPSc by a protease secreted from Aeropyrum pernix K1 (2012), PLoS One, 7, e39548.
[Yuzaki 2013] Yuzaki, K.; Sanda, Y.; You, D.J.; Uehara, R.; Koga, Y.; Kanaya, S. Increase in activation rate of Pro-Tk-subtilisin by a single nonpolar-to-polar amino acid substitution at the hydrophobic core of the propeptide domain (2013), Protein Sci., 22, 1711-1721.
[Okada 2012] Okada, J.; Koga, Y.; Takano, K.; Kanaya, S. Slow unfolding pathway of hyperthermophilic Tk-RNase H2 examined by pulse proteolysis using the stable protease Tk-subtilisin (2012), Biochemistry, 51, 9178-9191.
[Uehara 2013b] Uehara, R.; Angkawidjaja, C.; Koga, Y.; Kanaya, S. Formation of the high-affinity calcium binding site in pro-subtilisin E with the insertion sequence IS1 of pro-Tk-subtilisin (2013), Biochemistry, 52, 9080-9088.
[Uehara 2012b] Uehara, R.; Tanaka, S.; Takano, K.; Koga, Y.; Kanaya, S. Requirement of insertion sequence IS1 for thermal adaptation of Pro-Tk-subtilisin from hyperthermophilic archaeon (2012), Extremophiles, 16, 841-851.
[Snajder 2015] Snajder, M.; Mihelic, M.; Turk, D.; Ulrih, N.P. Codon optimisation is key for pernisine expression in Escherichia coli (2015), PLoS ONE, 10, e0123288.